Module: Cobalamin biosynthesis, cobyrinate a,c-diamide => cobalamin
KEGG module M00122
Class: Pathway modules > Metabolism of cofactors and vitamins > Cofactor and vitamin metabolism

Reaction steps:
Step 1: Cob(II)yrinate a,c diamide => Adenosyl cobyrinate a,c diamide. 2 ATP + 2 Cob(II)yrinate a,c diamide + [Reduced NADPH---hemoprotein reductase] <=> 2 Triphosphate + 2 Adenosyl cobyrinate a,c diamide + [Oxidized NADPH---hemoprotein reductase] (R12184, EC 2.5.1.17); catalysed by cob(I)alamin adenosyltransferase (MMAB, pduO, K00798), cob(I)alamin adenosyltransferase (cobA, btuR, K19221). Genes: human MMAB; E. coli btuR.
Step 2: Adenosyl cobyrinate a,c diamide => Adenosyl cobyrinate hexaamide. Adenosyl cobyrinate a,c diamide + 4 L-Glutamine + 4 ATP + 4 H2O <=> Adenosyl cobyrinate hexaamide + 4 L-Glutamate + 4 Orthophosphate + 4 ADP (R05225, EC 6.3.5.10); catalysed by adenosylcobyric acid synthase (cobQ, cbiP, K02232).
Step 3: Adenosyl cobyrinate hexaamide => Adenosyl cobinamide. ATP + Adenosyl cobyrinate hexaamide + (R)-1-Aminopropan-2-ol <=> ADP + Orthophosphate + Adenosyl cobinamide (R07302, EC 6.3.1.10); catalysed by cobalamin biosynthesis protein CobC (cobC1, cobC, K02225), adenosylcobinamide-phosphate synthase (cbiB, cobD, K02227).
Step 4: Adenosyl cobinamide => Adenosyl cobinamide phosphate. Adenosyl cobinamide + ATP <=> Adenosyl cobinamide phosphate + ADP (R05221, EC 2.7.1.156); catalysed by adenosylcobinamide kinase / adenosylcobinamide-phosphate guanylyltransferase (cobP, cobU, K02231). Genes: E. coli cobU. Alternatively: Adenosyl cobinamide + GTP <=> Adenosyl cobinamide phosphate + GDP (R06558, EC 2.7.1.156); catalysed by adenosylcobinamide kinase / adenosylcobinamide-phosphate guanylyltransferase (cobP, cobU, K02231). Genes: E. coli cobU.
  Alternative to steps 3-4: Adenosyl cobyrinate hexaamide => Adenosyl cobinamide phosphate. Adenosyl cobyrinate hexaamide + D-1-Aminopropan-2-ol O-phosphate + ATP <=> Adenosyl cobinamide phosphate + ADP + Orthophosphate (R06529, EC 6.3.1.10); catalysed by cobalamin biosynthesis protein CobC (cobC1, cobC, K02225), adenosylcobinamide-phosphate synthase (cbiB, cobD, K02227).
Step 5: Adenosyl cobinamide phosphate => Adenosine-GDP-cobinamide. Adenosyl cobinamide phosphate + GTP <=> Adenosine-GDP-cobinamide + Diphosphate (R05222, EC 2.7.7.62); catalysed by adenosylcobinamide kinase / adenosylcobinamide-phosphate guanylyltransferase (cobP, cobU, K02231). Genes: E. coli cobU.
Step 6: New starting compound: Dimethylbenzimidazole => N1-(5-Phospho-alpha-D-ribosyl)-5,6-dimethylbenzimidazole. Nicotinate D-ribonucleotide + Dimethylbenzimidazole <=> Nicotinate + N1-(5-Phospho-alpha-D-ribosyl)-5,6-dimethylbenzimidazole + H+ (R04148, EC 2.4.2.21); catalysed by nicotinate-nucleotide--dimethylbenzimidazole phosphoribosyltransferase (cobU, cobT, K00768). Genes: E. coli cobT.
Step 7: N1-(5-Phospho-alpha-D-ribosyl)-5,6-dimethylbenzimidazole => alpha-Ribazole. N1-(5-Phospho-alpha-D-ribosyl)-5,6-dimethylbenzimidazole + H2O <=> alpha-Ribazole + Orthophosphate (R04594, EC 3.1.3.73); catalysed by alpha-ribazole phosphatase (cobC, phpB, K02226), ribonuclease H / adenosylcobalamin/alpha-ribazole phosphatase (rhnA-cobC, K22316). Genes: E. coli cobC.
Step 8: Adenosine-GDP-cobinamide + alpha-Ribazole => Cobamide coenzyme. Cobamide coenzyme + GMP <=> Adenosine-GDP-cobinamide + alpha-Ribazole (R05223, EC 2.7.8.26); catalysed by adenosylcobinamide-GDP ribazoletransferase (cobS, cobV, K02233). Genes: E. coli cobS.

Required orthologs, block by block:
Step 1: cob(I)alamin adenosyltransferase (MMAB, pduO, K00798) or cob(I)alamin adenosyltransferase (cobA, btuR, K19221)
Step 2: adenosylcobyric acid synthase (cobQ, cbiP, K02232)
Step 3: cobalamin biosynthesis protein CobC (cobC1, cobC, K02225) or adenosylcobinamide-phosphate synthase (cbiB, cobD, K02227)
Step 4: adenosylcobinamide kinase / adenosylcobinamide-phosphate guanylyltransferase (cobP, cobU, K02231)
Step 5: nicotinate-nucleotide--dimethylbenzimidazole phosphoribosyltransferase (cobU, cobT, K00768)
Step 6: alpha-ribazole phosphatase (cobC, phpB, K02226) or ribonuclease H / adenosylcobalamin/alpha-ribazole phosphatase (rhnA-cobC, K22316)
Step 7: adenosylcobinamide-GDP ribazoletransferase (cobS, cobV, K02233)

Logical definition:
(K00798,K19221) K02232 (K02225,K02227) K02231 K00768 (K02226,K22316) K02233

Organisms with the complete set:
  2792 genomes: Bacteria 2792
  Including Salmonella enterica subsp. enterica serovar Typhi CT18, Salmonella enterica subsp. enterica serovar Typhi Ty2, Salmonella enterica subsp. enterica serovar Typhi P-stx-12, Salmonella enterica subsp. enterica serovar Typhi Ty21a, Salmonella enterica subsp. enterica serovar Typhimurium LT2, Salmonella enterica subsp. enterica serovar Typhimurium 14028S

Pathways:
  Porphyrin metabolism (map00860)
  Metabolic pathways (map01100)
  Biosynthesis of cofactors (map01240)

References:
  Warren MJ et al. The biosynthesis of adenosylcobalamin (vitamin B12). Nat Prod Rep 19:390-412 (2002) doi:10.1039/b108967f
  Bryant DA et al. Biosynthesis of the modified tetrapyrroles-the pigments of life. J Biol Chem 295:6888-6925 (2020) doi:10.1074/jbc.REV120.006194
